Cellular NAD+ biosynthesis and consumption processes
Adipose tissue NAD+-homeostasis, sirtuins and poly(ADP-ribose) polymerases -important players in mitochondrial metabolism and metabolic health. Riikka Jokinen, et al. Redox Biol. 2017 Aug;12:246-263. PMC5343002, Fig. 2

Cellular NAD+ biosynthesis and consumption processes. (A) NAD+ can be synthesized de novo from the amino acid tryptophan and through the salvage pathway from nicotinamide (NAM) or nicotinamide riboside (NR) or niacin (NA). (B) The competition of SIRTs and PARPs for the same intracellular NAD+ pool in the cell. In addition, effect of physiological stimuli on cellular NAD+ biosynthesis via nicotinamide phosphoribosyltransferase (NAMPT) and the activities of sirtuins (SIRTs) and poly(ADP-ribose) polymerases (PARPs). AMPK; AMP-activated protein kinase, NRK; nicotinamide riboside kinase, NMNAT; nicotinamide mononucleotide adenylyltransferase, NAPRT; niacin phosphoribosyltransferase and ROS; reactive oxygen species.

Text mining of the figure suggests these Homo sapiens genes: NAPRT, NMNAT1, NMNAT3, NMNAT2, NAMPT
